Curated chemical-gene interactions, Comparative Toxicogenomics Database
Organism: Mus musculus

The compound analog results in increased activity of protein:
- Casp3 (PMID 23266427)

The compound results in increased activity of protein:
- Casp3 (PMID 23266427)

Effects on cell and tissue processes:
- the compound analog results in increased apoptotic DNA fragmentation, in Motor Neurons, Cell Line, Tumor (PMID 23266427)
- the compound results in increased apoptotic DNA fragmentation, in Motor Neurons, Cell Line, Tumor (PMID 23266427)
- methyl indoxam inhibits the reaction [the compound analog results in increased apoptotic DNA fragmentation], in Motor Neurons, Cell Line, Tumor (PMID 23266427)
- the compound analog results in increased arachidonic acid secretion, in Motor Neurons, Cell Line, Tumor (PMID 23266427)
- the compound results in increased arachidonic acid secretion, in Motor Neurons, Cell Line, Tumor (PMID 23266427)
- arachidonyltrifluoromethane inhibits the reaction [the compound results in increased arachidonic acid secretion], in Motor Neurons, Cell Line, Tumor (PMID 23266427)
- methyl arachidonylfluorophosphonate inhibits the reaction [the compound results in increased arachidonic acid secretion], in Motor Neurons, Cell Line, Tumor (PMID 23266427)
- methyl indoxam inhibits the reaction [the compound results in increased arachidonic acid secretion], in Motor Neurons, Cell Line, Tumor (PMID 23266427)
- the compound analog results in increased cell death, in Motor Neurons, Cell Line, Tumor (PMID 23266427)
- the compound results in increased cell death, in Motor Neurons, Cell Line, Tumor (PMID 23266427)
- methyl indoxam inhibits the reaction [the compound analog results in increased cell death], in Motor Neurons, Cell Line, Tumor (PMID 23266427)
- methyl indoxam inhibits the reaction [the compound results in increased cell death], in Motor Neurons, Cell Line, Tumor (PMID 23266427)
- the compound analog results in increased phospholipid catabolic process, in Myoblasts, Cell Line (PMID 23266427)
- the compound results in increased phospholipid catabolic process, in Motor Neurons, Cell Line, Tumor (PMID 23266427)
- the compound results in increased phospholipid catabolic process, in Myoblasts, Cell Line (PMID 23266427)
- the compound affects regulation of mitochondrial membrane potential, in Motor Neurons, Cell Line, Tumor (PMID 23266427)
- the compound analog affects regulation of mitochondrial membrane potential, in Motor Neurons, Cell Line, Tumor (PMID 23266427)

Compound: ammodytoxin A (MeSH C068117)
